SinR regulon
Bacillus cereus ATCC 14579, RegPrecise 3

Biological process: Biofilm formation
Effector: SinI, antirepressor protein
Regulator family: XRE
Regulog: SinR - Bacillales
Regulator type: Transcription factor
Regulation mode: repressor
Size: 2 genes in 1 operons
Method: comparative genomics reconstruction; positions are relative to the first gene's start codon

Regulated operons:
- sipW-cotN. Site: GTTCTTGTTAAAGAAC at -71 (score 5.7). Genes: sipW (BC1278): Signal peptidase SipW (EC 3.4.21.89), required for TasA secretion; cotN (BC1279): Secreted and spore coat-associated protein 3, similar to biofilm matrix component TasA and to camelysin.
